Kinetic measurements of one enzymatic reaction
Actinidia chinensis: 3-dehydroquinate synthase (EC 4.2.3.4), DHQS (U3KRF2). Source: Fluorinated substrates result in variable leakage of a reaction intermediate during catalysis by dehydroquinate synthase (PMID 21387027).
  - forward direction; rate law Michaelis-Menten; recombinant; pH 6.8, 25 °C; Km((3S)-3-Fluoro-3-deoxy-D-arabino-heptulosonate 7-phosphate) 6.4e-05 ± 2e-06 M, concentration(unknown compound) 8.6e-08 M, concentration((3S)-3-Fluoro-3-deoxy-D-arabino-heptulosonate 7-phosphate) 8e-06 to 9.3e-05 M, kcat 0.9 ± 0.01 s^-1
Escherichia coli: 3-dehydroquinate synthase (EC 4.2.3.4), aroB (P07639). Source: Fluorinated substrates result in variable leakage of a reaction intermediate during catalysis by dehydroquinate synthase (PMID 21387027).
  - forward direction; rate law Michaelis-Menten; recombinant; pH 6.8, 25 °C; concentration(unknown compound) 7e-09 M, kcat 0.3 ± 0.02 s^-1, Km((3S)-3-Fluoro-3-deoxy-D-arabino-heptulosonate 7-phosphate) 2.1e-05 ± 4e-06 M, concentration((3S)-3-Fluoro-3-deoxy-D-arabino-heptulosonate 7-phosphate) 5e-06 to 0.00024 M
Pyrococcus furiosus: 3-dehydroquinate synthase (EC 4.2.3.4), aroB (Q8U0A8). Source: Fluorinated substrates result in variable leakage of a reaction intermediate during catalysis by dehydroquinate synthase (PMID 21387027).
  - forward direction; rate law Michaelis-Menten; recombinant; pH 6.7, 60 °C; concentration(unknown compound) 5.6e-08 M, concentration((3S)-3-Fluoro-3-deoxy-D-arabino-heptulosonate 7-phosphate) 1e-05 to 0.00068 M, Km((3S)-3-Fluoro-3-deoxy-D-arabino-heptulosonate 7-phosphate) 2.9e-05 ± 1e-06 M, kcat 1.3 ± 0.1 s^-1

Reaction: (3S)-3-Fluoro-3-deoxy-D-arabino-heptulosonate 7-phosphate <-> Phosphate + (6S)-6-Fluorodehydroquinate (SABIO-RK)